lysophosphatidylserine
Rattus norvegicus, Comparative Toxicogenomics Database, MeSH C025059

Effects on cell and tissue processes:
- [bisphenol A affects lipid metabolic process] which results in increased abundance of lysophosphatidylserine, in Liver (PMID 36597173)
- cyanidin-3-O-beta-glucopyranoside inhibits the reaction [[bisphenol A affects lipid metabolic process] which results in increased abundance of lysophosphatidylserine], in Liver (PMID 36597173)
